Pathway figure: A Mapping of Drug Space from the Viewpoint of Small Molecule Metabolism
Paper: A Mapping of Drug Space from the Viewpoint of Small Molecule Metabolism. James Corey Adams, et al. PLoS Comput Biol. 2009 Aug;5(8):e1000474. PMC2727484, F3

Caption: Each node represents one reaction set – the substrates and products of a single human metabolic reaction. Edges connect the reactions in the canonical pathway as annotated in HumanCyc . As given in the color key, each reaction is colored according to the expectation value indicating the strength of similarity between that target reaction set and the respective MDDR drug set. Diamond shaped nodes indicate reactions catalyzed by enzymes annotated as known drug targets in the MDDR; circles indicate reactions catalyzed by enzymes not annotated as targets. Reaction key: 1. Deoxyuridine kinase 2. Thymidine kinase 3. Thymidylate kinase 4. Deoxythymidine diphosphate kinase 5. Thymidylate synthase (TS) 6. Methylene tetrahydrofolate reductase 7. Dihydrofolate reductase (DHFR) 8. Deoxyuridine diphosphate kinase 9. Deoxyuridine triphosphate diphosphatase.
